Itgb4 (integrin beta 4)
Mus musculus, PhosphoSitePlus regulatory sites

Protein type: Cell adhesion; Membrane protein, integral; Motility/polarity/chemotaxis; Receptor, misc.
UniProt: A2A863

Modified sites with a known effect (1):
- Y1560 phosphorylation: LLGYSVEyQLLNGGE | domain fn3 | process: apoptosis, induced; cytoskeletal reorganization; signaling pathway regulation | note: a6?4/FAK/p38 pathway regulation;  increased desmin expression;  podocyte injury;  decreased WT1, synaptopodin expression | PMID 30187999
